MNXR179556: RXN0-723

Reaction: CTP = dCTP
Not balanced or not checked.
Compounds:
- CTP (MNXM1103718; chebi:37563), C9H12N3O14P3, charge -4, SMILES NC1=NC(=O)N([C@@H]2O[C@H](COP(=O)([O-])OP(=O)([O-])OP(=O)([O-])[O-])[C@@H](O)[C@H]2O)C=C1
- dCTP (MNXM360; chebi:61481), C9H12N3O13P3, charge -4, SMILES NC1=NC(=O)N([C@H]2C[C@H](O)[C@@H](COP(=O)([O-])OP(=O)([O-])OP(=O)([O-])[O-])O2)C=C1

The same reaction in each source database:
- ModelSEED rxn30989 (RXN0-723; reac_1165): CTP = dCTP
